Marneral synthase (MRN1, UniProt Q9FJV8)

Organism: Arabidopsis thaliana

Reactions catalysed:
(S)-2,3-Epoxysqualene => Marneral